Phentolamine
Macaca fuscata, Comparative Toxicogenomics Database, MeSH D010646

Effects on cell and tissue processes:
- Phentolamine inhibits the reaction [Pindolol results in increased vasoconstriction], in Coronary Vessels (PMID 2842532)
